ModelSEED biochemistry: EC 4.6.1

18 reactions.

ADP + Phosphate + cDPG => ATP + H+ + DPG
  R03298, rxn02362; EC 4.6.1.-; KEGG R03298; BiGG CDPGS; also called cyclic 2,3-diphosphoglycerate synthase
ATP <=> PPi + cAMP
  ATP diphosphate-lyase (cyclizing; 3',5'-cyclic-AMP-forming), rxn00065; EC 4.6.1.1; dG'0 1.6 +/- 0.5 kcal/mol (openTECR); KEGG R00089; MetaCyc ADENYLATECYC-RXN; BiGG ADNCYC, CYR1; Rhea 15389, 15390, 15391, 15392; also called 3',5'-cyclic AMP synthetase; ATP diphosphate-lyase (cyclizing); ATP diphosphate-lyase (cyclizing, 3',5'-cyclic-AMP-forming); ATP diphosphate-lyase (cyclizing
GTP <=> PPi + cGMP
  GTP diphosphate-lyase (cyclizing; 3',5'-cyclic-GMP-forming), rxn00307; EC 4.6.1.1, 4.6.1.2; KEGG R00434; MetaCyc GUANYLCYC-RXN; BiGG GUACYC; Rhea 13665, 13666, 13667, 13668; also called GTP diphosphate-lyase (cyclizing); GTP diphosphate-lyase (cyclizing, 3',5'-cyclic-GMP-forming); GTP diphosphate-lyase (cyclizing; 3',5'-cyclic-GMP-forming)
ATP <=> PPi + cAMP
  adenylate cyclase, nucleus, rxn35429; EC 4.6.1.1; dG'0 1.6 +/- 0.5 kcal/mol (openTECR); KEGG R00089; MetaCyc ADENYLATECYC-RXN; BiGG ADNCYC, CYR1; Rhea 15389, 15390, 15391, 15392; also called 3',5'-cyclic AMP synthetase; ATP diphosphate-lyase (cyclizing); ATP diphosphate-lyase (cyclizing, 3',5'-cyclic-AMP-forming); ATP diphosphate-lyase (cyclizing; obsolete duplicate of rxn00065
GTP <=> PPi + cGMP
  guanylate cyclase, nucleus, rxn35443; EC 4.6.1.1, 4.6.1.2; KEGG R00434; MetaCyc GUANYLCYC-RXN; BiGG GUACYC; Rhea 13665, 13666, 13667, 13668; also called GTP diphosphate-lyase (cyclizing); GTP diphosphate-lyase (cyclizing, 3',5'-cyclic-GMP-forming); GTP diphosphate-lyase (cyclizing; 3',5'-cyclic-GMP-forming); obsolete duplicate of rxn00307
2-Dehydro-2-deoxyphosphoheptanoate <=> 5-Dehydroquinate
  3-Dehydroquinate Synthetae, rxn33961; EC 4.6.1.3; not balanced as written (CPDFORMERROR)
CTP <=> PPi + 3',5'-Cyclic CMP
  CTP diphosphate-lyase (cyclizing; 3',5'-cyclic-CMP-forming), rxn00413; EC 4.6.1.6; KEGG R00574; MetaCyc CYTIDYLATE-CYCLASE-RXN; Rhea 14737, 14738, 14739, 14740; also called 3',5'-cyclic-CMP synthase; CTP diphosphate-lyase (cyclizing); CTP diphosphate-lyase (cyclizing, 3',5'-cyclic-CMP-forming); CTP diphosphate-lyase (cyclizing
CMP + 2-C-methyl-D-erythritol2-4-cyclodiphosphate => 2-phospho-4--cytidine5-diphospho-2-C-methyl-D-erythritol
  2-Phospho-4-(cytidine 5'-diphospho)-2-C-methyl-D-erythritol CMP-lyase (cyclizing), rxn03910; EC 4.6.1.12; KEGG R05637; MetaCyc RXN0-302; BiGG MECDPS; Rhea 23864, 23865, 23866, 23867; also called 2-C-methyl-D-erythritol 2,4-cyclodiphosphate synthase; 2-C-methyl-D-erythritol2-4-cyclodiphosphatesynthase; 2-Phospho-4-(cytidine 5'-diphospho)-2-C-methyl-D-erythritol; 2-phospho-4-(cytidine 5'-diphospho)-2-C-methyl-D-erythritol CMP-lyase (cyclizing, 2-C-methyl-D-erythritol 2,4-cyclodiphosphate-forming)
CMP + 2-C-methyl-D-erythritol2-4-cyclodiphosphate => 2-phospho-4--cytidine5-diphospho-2-C-methyl-D-erythritol
  2-C-methyl-D-erythritol 2,4-cyclodiphosphate synthase, rxn28646; EC 4.6.1.12; KEGG R05637; MetaCyc RXN0-302; BiGG MECDPS; Rhea 23864, 23865, 23866, 23867; also called 2-C-methyl-D-erythritol2-4-cyclodiphosphatesynthase; 2-Phospho-4-(cytidine 5'-diphospho)-2-C-methyl-D-erythritol; 2-Phospho-4-(cytidine 5'-diphospho)-2-C-methyl-D-erythritol CMP-lyase (cyclizing); 2-phospho-4-(cytidine 5'-diphospho)-2-C-methyl-D-erythritol CMP-lyase (cyclizing); obsolete duplicate of rxn03910
2-Phospho-4-(Cytidine-5-diphosphate)-2-C-methyl-D-erythritol <=> CMP + 2-C-methyl-D-erythritol2-4-cyclodiphosphate
  2C-methyl-D-erythritol-2,4-cyclodiphosphate Synthase, rxn34020; EC 4.6.1.12; not balanced as written (CPDFORMERROR)
1-Phosphatidyl-myo-inositol <=> D-myo-Inositol 1,2-cyclic phosphate + 1,2-Diacyl-sn-glycerol
  1-Phosphatidyl-D-myo-inositol inositolphosphohydrolase (cyclic-phosphate-forming), rxn06368; EC 4.6.1.13; KEGG R03364; also called (cyclic-phosphate-forming)
L-1-phosphatidyl-inositols <=> D-myo-Inositol 1,2-cyclic phosphate + 1,2-Diacyl-sn-glycerol
  1-phosphatidylinositol phosphodiesterase, rxn17859; EC 4.6.1.13; MetaCyc 3.1.4.10-RXN; also called 1-phosphatidyl-1D-myo-inositol 1,2-diacyl-sn-glycerol-lyase (1D-myo-inositol-1,2-cyclic-phosphate-forming); 1-phosphatidyl-1D-myo-inositol diacylglycerol-lyase (1,2-cyclic-phosphate-forming); 1-phosphatidyl-D-myo-inositol inositolphosphohydrolase (cyclic-phosphate-forming); monophosphatidylinositol phosphodiesterase
H2O + 1,2-Didecanoyl-sn-phosphatidylinositol <=> 1,2-Didecanoylglycerol + Soluble variant-surface-glycoprotein
  Variant-surface-glycoprotein-1,2-didecanoyl-sn-phosphatidyl-inositol, rxn06697; EC 4.6.1.14; also called inositolphosphohydrolase; not balanced as written (MI:C:54/H:90/N:4/O:40/R:2|CI:2)
D-Glucosaminylphosphatidylinositol <=> 1,2-Diacyl-sn-glycerol + 6-(alpha-D-Glucosaminyl)-1D-myo-inositol 1,2-cyclic phosphate
  6-(alpha-D-glucosaminyl)-1-phosphatidyl-1D-myo-inositol diacylglycerol-lyase (1,2-cyclic-phosphate-forming), rxn07451; EC 4.6.1.14; KEGG R07635; MetaCyc 3.1.4.47-RXN; also called (glycosyl)phosphatidylinositol-specific phospholipase C; 6-(alpha-D-glucosaminyl)-1-phosphatidyl-1D-myo-inositol; 6-(alpha-D-glucosaminyl)-1-phosphatidyl-1D-myo-inositol 1,2-diacyl-sn-glycerol-lyase [6-(alpha-D-glucosaminyl)-1D-myo-inositol 1,2-cyclic phosphate-forming]; GPI-PLC
Variant-surface-glycoprotein 1,2-dimyristyl-sn-phosphatidylinositol <=> Soluble variant-surface-glycoprotein + 1,2-Dimyristyl-sn-glycerol
  Variant-surface-glycoprotein-1,2-didecanoyl-sn-phosphatidyl-inositol inositolphosphohydrolase, rxn11607; EC 4.6.1.14; KEGG R04459
D-Glucosaminylphosphatidylinositol <=> 1,2-Diacyl-sn-glycerol + 6-(alpha-D-Glucosaminyl)-1D-myo-inositol 1,2-cyclic phosphate
  glycosylphosphatidylinositol diacylglycerol-lyase, rxn17876; EC 4.6.1.14; KEGG R07635; MetaCyc 3.1.4.47-RXN; also called (glycosyl)phosphatidylinositol-specific phospholipase C; 6-(alpha-D-glucosaminyl)-1-phosphatidyl-1D-myo-inositol; 6-(alpha-D-glucosaminyl)-1-phosphatidyl-1D-myo-inositol 1,2-diacyl-sn-glycerol-lyase [6-(alpha-D-glucosaminyl)-1D-myo-inositol 1,2-cyclic phosphate-forming]; 6-(alpha-D-glucosaminyl)-1-phosphatidyl-1D-myo-inositol diacylglycerol-lyase (1,2-cyclic-phosphate-forming); obsolete duplicate of rxn07451
FAD <=> AMP + H+ + Riboflavin cyclic-4',5'-phosphate
  FAD AMP-lyase (cyclic-FMN-forming), rxn07452; EC 4.6.1.15; KEGG R07636; MetaCyc RXN-11695; Rhea 13729, 13730, 13731, 13732; also called FAD AMP-lyase (riboflavin-cyclic-4',5'-phosphate-forming); FAD-AMP lyase (cyclizing); FMN cyclase
H2O + (8S)-3',8-cyclo-7,8-dihydroguanosine 5'-triphosphate <=> PPi + Precursor Z
  unnamed reaction, rxn45996; EC 4.6.1.17; MetaCyc RXN-17809